Molecular mechanisms of aluminum neurotoxicity: Update on adverse effects and therapeutic strategies
Molecular mechanisms of aluminum neurotoxicity: Update on adverse effects and therapeutic strategies. Anatoly V. Skalny, et al. Adv Neurotoxicol. ;5:1-34. PMC8276946, F2

The proposed model of aluminium-induced neuronal apoptosis. Al was shown to induce apoptosis in neuronal cells through distinct pathways. Mitochondrial pathway is directly related to Al-induced mitochondrial dysfunction and subsequent Bax-mediated cytochrome c release. The latter is also stimulated due to positive and negative regulation of p53 and Bcl-2 expression, respectively. Al was shown to increase the rate of cytochrome c binding to Apaf-1 with subsequent formation of apoptosome and caspase 9 activation with subsequent caspase 3 cleavage and activation promoting apoptosis. Another pathway of Al proapoptotic effect involves Fas/FasL signaling with activation of caspase 3 following caspase 8 stimulation. In addition, Al3+-induced up-regulation of DAXX results in JNK signaling that also possesses a stimulatory effect on Bax. Prooxidant activity of Al3+ is also expected to underlie proapoptotic effect of the metal through increased oxidative modification of biomolecules and particularly nucleic acids.

Candidate Homo sapiens genes, from OCR of the figure and alias matching: FADD, FAS, DAXX, BAX
Candidate Mus musculus genes, from OCR of the figure and alias matching: Fadd, Fas, Fasl, Daxx, Bax
